# Anticoagulant citrate phosphate dextrose adenine (USP)
KEGG drug D02954

Properties
* Component: (Citric acid, anhydrous | Citric acid monohydrate), (Sodium citrate | Sodium citrate hydrate), (Sodium phosphate, monobasic | Monobasic sodium phosphate monohydrate), Dextrose, Adenine

Efficacy
* Anticoagulant (for storage of whole blood)

Products
* CPDA-1 (Fenwal) ,

Comment
* A sterile solution of Citric acid, Sodium citrate, Monobasic sodium phosphate, and Dextrose, and Adenine in water for injection
* Product: D02954<US>

Cross-references
* PubChem: 17397111
